Regulon: LexA regulon
Species: Glaciecola sp. HTCC2999
Database: RegPrecise 3
Biological process: SOS response
Effector: DNA damage
Regulator family: LexA
Regulator locus tag: GHTCC_010100008871
Regulog: LexA - Alteromonadales
Regulator type: Transcription factor
Regulation mode: repressor
Size: 11 genes in 9 operons
Method: comparative genomics reconstruction; positions are relative to the first gene's start codon

Regulated operons:
- ruvA-ruvB. Sites: ACTTGTATATATGTACAGTA at -69 (score 5.3); TACAGTATTTTAGTACACTA at -56 (score 4.6). Genes: ruvA (GHTCC_010100005779): Holliday junction DNA helicase RuvA; ruvB (GHTCC_010100005774): Holliday junction DNA helicase RuvB.
- yebG. Sites: AACTGTATTTATATACAGTA at -120 (score 6.2); TACTGTTAATTTATACAGTG at -73 (score 5.6). Genes: yebG (GHTCC_010100001654): SOS regulon DNA damage-inducible protein.
- dinB. Site: TACTGGATTAATAAACAGTG at -34 (score 5.7). Genes: dinB (GHTCC_010100007177): DNA polymerase IV (EC 2.7.7.7).
- Patl_2012. Sites: GACTGTTTATTTATACAGTA at -61 (score 5.8); CACTGTATAAATAAACAAGG at -28 (score 5.2). Genes: Patl_2012 (GHTCC_010100006337): hypothetical protein.
- recN. Sites: TACTGTATATATTTACACAT at -47 (score 5.3); TATTGTATATTTACACAGTG at -28 (score 5.5). Genes: recN (GHTCC_010100008506): DNA repair protein RecN.
- lexA. Sites: TACTGGATATACTAACAGTA at -44 (score 5.8); AACTGTATTAATTAACAGGC at -25 (score 5.3). Genes: lexA (GHTCC_010100008871): SOS-response repressor and protease LexA (EC 3.4.21.88).
- umuD-umuC. Sites: CACTGTATAAATTAACAGTA at -101 (score 6); TACTGTATATAAATACAGTT at -54 (score 6.4). Genes: umuD (GHTCC_010100001659): DNA polymerase V, subunit UmuD; umuC (GHTCC_010100001664): DNA polymerase V, subunit UmuC.
- uvrD. Site: CACTGTATATATCAACAGTT at -70 (score 5.9). Genes: uvrD (GHTCC_010100004134): ATP-dependent DNA helicase II.
- recA. Site: CACTGTATAATTATACAGTA at -75 (score 6). Genes: recA (GHTCC_010100000340): Recombinase A.
